Regulated operon: yfmM
Species: Bacillus subtilis 168
Database: DBTBS 4.1

Genes
Genes Synonyms Direction Genome position Function COG ID
yfmM
- 814384..815940 COG0488R

Operon evidence: Northern blotting
Reference: BSORF, Genbank D86417

Promoters

No Data

Terminator

Terminator sequence Absolute position Position from stop codon Free energy [kcal/mol] Downstream of
AAAAACCCGCCTGCTAAAGGGCGGGTTTTTTACTGCCATT
     >>>>>>>      <<<<<<<
814352..814371
13..32
-16.4
yfmM
